MNXR186456: reaction in the MetaNetX namespace

Reaction: (+/-)-4-Mercapto-4-methyl-2-pentanol (MNXM114797) + 2-aminoprop-2-enoate (MNXM734499) = S-(4-hydroxy-2-methylpentan-2-yl)-L-cysteine (MNXM818949)
Mass and charge balanced.

The same reaction in each source database:
- MetaCyc RXN-19555: S-(4-hydroxy-2-methylpentan-2-yl)-L-cysteine => 2-aminoprop-2-enoate + 4-methyl-4-sulfanylpentan-2-ol
- ModelSEED rxn45710: 4-methyl-4-sulfanylpentan-2-ol-[Cys] conjugate = Dehydroalanine + 4-methyl-4-sulfanylpentan-2-ol
